L-proline biosynthesis in Pelobacter propionicus (strain DSM 2379 / NBRC 103807 / OttBd1)

Class: Amino-acid biosynthesis

Sub-pathway: L-glutamate 5-semialdehyde from L-glutamate
Step 1 of 2: Glutamate 5-kinase, gene proB (Ppro_2953), UniProt A1AT80, EC 2.7.2.11
  L-glutamate + ATP = L-glutamyl 5-phosphate + ADP [RHEA:14877]
  Location: Cytoplasm
  Function: Catalyzes the transfer of a phosphate group to glutamate to form L-glutamate 5-phosphate.
  Evidence for the pathway: by sequence model
Step 2 of 2: Gamma-glutamyl phosphate reductase, gene proA (Ppro_3508), UniProt A1AUT0, EC 1.2.1.41
  L-glutamate 5-semialdehyde + phosphate + NADP(+) = L-glutamyl 5-phosphate + NADPH + H(+) [RHEA:19541]
  Location: Cytoplasm
  Evidence for the pathway: by sequence model
